Reaction: 1-18:2(9Z,12Z)-2-lysophosphatidylcholine (MNXM1091653) + Triacylglycerol (16:0/16:0/18:3(6Z,9Z,12Z)) (MNXM1094175) = Phosphatidylcholine(18:2(9Z,12Z)/18:3(6Z,9Z,12Z)) (MNXM1093784) + 1,2-dihexadecanoyl-sn-glycerol (MNXM3132)
Not balanced or not checked.
Compounds:
- 1-18:2(9Z,12Z)-2-lysophosphatidylcholine (MNXM1091653; biggM:1agpc182)
- Triacylglycerol (16:0/16:0/18:3(6Z,9Z,12Z)) (MNXM1094175; biggM:tag160160183n6)
- Phosphatidylcholine(18:2(9Z,12Z)/18:3(6Z,9Z,12Z)) (MNXM1093784; biggM:pc182n6183n6)
- 1,2-dihexadecanoyl-sn-glycerol (MNXM3132; chebi:82929), C35H68O5, charge 0, SMILES CCCCCCCCCCCCCCCC(=O)OC[C@H](CO)OC(=O)CCCCCCCCCCCCCCC

The same reaction in each source database:
- BiGG: 1-18:2(9Z,12Z)-2-lysophosphatidylcholine + Triacylglycerol (16:0/16:0/18:3(6Z,9Z,12Z)) = 1,2-Diacyl-sn-glycerol (dihexadecanoyl, n-C16:0) + Phosphatidylcholine(18:2(9Z,12Z)/18:3(6Z,9Z,12Z))

Names: Phospholipid: diacylglycerol acyltransferase (16:0/16:0/18:3(6Z,9Z,12Z))

Source identifiers: BiGG PLDAGAT_PALM_PALM_GLNA_PC_5_c
MetaNetX MNXR162048
